unm_swuv26a (ZFIN:ZDB-GENE-150729-25)
Organism: Danio rerio
Type: Gene Ontology causal activity model

Annotated activities:
- ZDB-GENE-150729-25 acts causally upstream of or within liver development [PMID 25824031]
- ZDB-GENE-150729-25 acts causally upstream of or within digestive tract development [PMID 25824031]